Reaction: a [protein]-(L-serine/L-threonine) + a dolichyl beta-D-mannosyl phosphate = a 3-O-(alpha-D-mannosyl)-(Ser/Thr)-[protein] + H(+) + C80 dolichol phosphate
Mass and charge balanced.
Compounds:
- a [protein]-(L-serine/L-threonine) (MNXM147004; metacycM:Protein-L-serine-or-L-threonine), C3H4NO2*3, charge 0, SMILES [*]N[C@H](C([*])=O)C([*])O
- a dolichyl beta-D-mannosyl phosphate (MNXM733599; metacycM:CPD-171), C86H142O9P, charge -1, SMILES CC(C)=CCC/C(C)=C/CC/C(C)=C/CC/C(C)=C\CC/C(C)=C\CC/C(C)=C\CC/C(C)=C\CC/C(C)=C\CC/C(C)=C\CC/C(C)=C\CC/C(C)=C\CC/C(C)=C\CC/C(C)=C\CC/C(C)=C\CC/C(C)=C\CCC(C)CCOP(=O)([O-])O[C@@H]1O[C@H](CO)[C@@H](O)[C@H](O)[C@@H]1O
- a 3-O-(alpha-D-mannosyl)-(Ser/Thr)-[protein] (MNXM166772; metacycM:O-D-MANNOSYL-PROTEIN), C9H14NO7*3, charge 0, SMILES [*]N[C@H](C([*])=O)C([*])O[C@H]1O[C@H](CO)[C@@H](O)[C@H](O)[C@@H]1O
- H(+) (MNXM1; mnx:PROTON), H, charge 1, SMILES [H+]
- C80 dolichol phosphate (MNXM731232; metacycM:CPD-17833), C80H131O4P, charge -2, SMILES CC(C)=CCC/C(C)=C/CC/C(C)=C/CC/C(C)=C\CC/C(C)=C\CC/C(C)=C\CC/C(C)=C\CC/C(C)=C\CC/C(C)=C\CC/C(C)=C\CC/C(C)=C\CC/C(C)=C\CC/C(C)=C\CC/C(C)=C\CC/C(C)=C\CCC(C)CCOP(=O)([O-])[O-]

The same reaction in each source database:
- MetaCyc: a dolichyl beta-D-mannosyl phosphate + a [protein]-(L-serine/L-threonine) => a dolichyl phosphate + a 3-O-(alpha-D-mannosyl)-(Ser/Thr)-[protein] + H+

Names: dolichyl-phosphate-mannose--protein mannosyltransferase
EC numbers: 2.4.1.109 (dolichyl-phosphate-mannose--protein mannosyltransferase)
Source identifiers: MetaCyc 2.4.1.109-RXN
MetaNetX MNXR115085
